Dysregulation of heart rate and vascular tone leads to Respiratory distress/arrest
Key event relationship 2006, AOP-Wiki
Upstream event: Dysregulation of heart rate and vascular tone
Downstream event: Respiratory distress/arrest

Part of:
- Acetylcholinesterase inhibition leading to acute mortality (AOP 16)

Description:
Dysregulation of heart rate and vascular tone leading to respiratory distress or arrest has been proposed in some species. In fish, acetylcholinesterase inhibition studies have led to the proposal that oxygen availability is reduced as a consequence of decreased circulatory flow related to slowed heart rate and reduced gill surface area (McKim, 1987b).

Biological plausibility:
-
Dysregulation of heart rate and vascular tone manifests in the form of reduced gill surface area, reduced fluid flow through the gills and reduced circulatory flow. These factors contribute to a reduction in the available oxygen, so it is biologically plausible that these factors cause respiratory distress in fish (Duangsawasdi, 1977).

Empirical evidence:
-
Data collected in experimental studies in Rainbow Trout found that AChE inhibition decreased heart rate and increased ventilation volume. However, in spite of the increase in ventilation volume, oxygen utilization remained low. Therefore, it is biologically plausible that reduced fluid flow through the gills leads to respiratory distress in fish (Duangsawasdi, 1977).
-
Acephate and fenitrothion exposure in adult rainbow trout resulted in decreased heart rate, increased ventilation rate and amplitude similarly characteristic to fish exposed to hypoxia. ECG after exposure showed irregular heart beats and changes in ECG waveforms (Duagsawasdi 1978, Duagsawasdi and Klaverkamp, 1979).

Uncertainties and inconsistencies:
-
The relationship between dysregulation of heart rate and vascular tone and respiratory distress/arrest could be bidirectional because many fish studies have shown that hypoxia leads to bradycardia (Farrell, 2007).

Taxonomic applicability:
-
The relationship between dysregulated heart rate and vascular tone leading to respiratory distress/arrest has been proposed in Rainbow Trout (McKim, 1987, Duangsawasdi, M., 1977, Duangsawasdi, M and Klaverkamp, JF, 1979).

References:
-
Duangsawasdi M. 1977. Organophosphate insecticide toxicity in rainbow trout (Salmo gairdneri). Effects of temperature and investigations on the sites of action. PhD thesis. University of Manitoba, Manitoba, Canada.
-
Duangsawasdi M, Klaverkamp JF. 1979. Acephate and fenitrothion toxicity in rainbow trout: Effects of temperature stress and investigations on the sites of action. In Aquatic Toxicology, Vol 2, STP 667. ASTM International, Philadelphia, PA, USA, pp 35–51.
-
McKim, J.M., Schmieder, P.K., Niemi, G.J., Carlson, R.W., Henry, T.R. 1987. Use of respiratory‐cardiovascular responses of rainbow trout (Salmo gairdneri) in identifying acute toxicity syndromes in fish: Part 2. Malathion, carbaryl, acrolein, and benzaldehyde. Environ Toxicol Chem 6:313–328.
-
Farrell, AP. Tribute to P. L. Lutz: a message from the heart – why hypoxic bradycardia in fishes? Journal of Experimental Biology 2007 210: 1715-1725